A biochemical reaction

Equation
L-Methionyl-tRNA + 10-Formyltetrahydrofolate <=> Tetrahydrofolate + N-Formylmethionyl-tRNA

Compounds
Tetrahydrofolate (C00101, C19H23N7O6)
10-Formyltetrahydrofolate (C00234, C20H23N7O7)
L-Methionyl-tRNA (C02430, C20H30N6O11PSR(C5H8O6PR)n)
N-Formylmethionyl-tRNA (C03294, C21H30N6O12PSR(C5H8O6PR)n)

Substrate-product pairs
Tetrahydrofolate / 10-Formyltetrahydrofolate (RC00026)
L-Methionyl-tRNA / N-Formylmethionyl-tRNA (RC00165)

Pathways
Aminoacyl-tRNA biosynthesis (map00970)
Metabolic pathways (map01100)

Name of this reaction: 10-formyltetrahydrofolate:L-methionyl-tRNA N-formyltransferase
KEGG reaction R03940

Enzymes
methionyl-tRNA formyltransferase (EC 2.1.2.9)

Orthologs
methionyl-tRNA formyltransferase (MTFMT, fmt, K00604): human MTFMT; budding yeast FMT1; Arabidopsis pde194; E. coli fmt

Cross-references
RHEA: 24383
